A drug

## Properties
- Formula: C15H30O3
- Exact mass: 258.2195
- Mol weight: 258.40

## Efficacy
- Pharmaceutic aid (surfactant)

This drug is Propylene glycol monolaurate (NF).
KEGG drug D08980

## Cross-references
- CAS: 27194-74-7
- PubChem: 96025663
- NIKKAJI: J47.577G
